Phosphocreatine (cpd01550) in ModelSEED biochemistry

formula C4H8N3O5P, charge -2, mass 209.0; SMILES CN(CC(=O)[O-])C(=[NH2+])NP(=O)([O-])[O-]; InChIKey DRBBFCLWYRJSJZ-UHFFFAOYSA-L

Synonyms: Creatine phosphate; N-Phosphocreatine; N-phosphocreatinate; N-phosphocreatine; N-phosphocreatine dianion; Nomega-phosphocreatine; P-creatine; creatine-P

KEGG C02305; MetaCyc CREATINE-P; ChEBI 58092; BiGG pcreat

Formed in:
- ATP + Creatine <=> ADP + H+ + Phosphocreatine (rxn01371, EC 2.7.3.2)
- H+ [outside] + Phosphocreatine [outside] <=> H+ [inside] + Phosphocreatine [inside] (rxn05723)
- H2O + creatinine phosphate => Phosphocreatine (rxn59576)
Consumed in:
- H2O + Phosphocreatine => Phosphate + Creatine (rxn01372, EC 3.9.1.1)
- Phosphocreatine => Phosphate + Creatinine (rxn05129)